A compound

Properties
- Formula: C16H25N3O16P2
- Exact mass: 577.0710
- Mol weight: 577.33

Reactions
- UDP-N-acetyl-2-amino-2-deoxy-D-glucuronate <=> this compound + CO2 (R13350, EC 4.1.1.128)

Pathways
- O-Antigen nucleotide sugar biosynthesis (map00541)
- Metabolic pathways (map01100)
- Biosynthesis of nucleotide sugars (map01250)

Modules
- UDP-XylNAc biosynthesis, UDP-GlcNAc => UDP-XylNAc (M01005)

Classification
- Nucleotide sugars [br08020.html] > Monosaccharides vs nucleotides

The compound described above: UDP-N-acetyl-alpha-D-xylosamine
KEGG compound C22938

Cross-references
- PubChem: 500141069
